Text mining of the figure suggests these Homo sapiens genes: PIK3CD, PIK3CB, PIK3R3, PIK3R4, PIK3CA, PIK3R5, PIK3CG, PIK3R6, RPTOR, MTOR, ULK1

Caption: Schematic signaling pathway involved in fertilization‐induced autophagy. In most cell types, autophagy is negatively regulated by mTORC1 activity. However, in fertilized oocytes, the PI3K signaling pathway rather than mTORC1 regulates fertilization‐induced autophagy, indicating the unique mechanisms involved
Paper: Autophagic activity as an indicator for selecting good quality embryos. Satoshi Tsukamoto. Reprod Med Biol. 2015 Apr;14(2):57-64. PMC5661760, F2
Pathway figure: Schematic signaling pathway involved in fertilization‐induced autophagy
